Left side:
- biotin [biotinate] (inside): CHEBI:57586; formula C10H15N2O3S, charge -1; SMILES O=C([O-])CCCC[C@@H]1SC[C@@H]2NC(=O)N[C@@H]21
Right side:
- biotin [biotinate] (outside): CHEBI:57586; formula C10H15N2O3S, charge -1; SMILES O=C([O-])CCCC[C@@H]1SC[C@@H]2NC(=O)N[C@@H]21
Reaction SMILES (left to right): [H][C@]12CS[C@@H](CCCCC(=O)[O-])[C@@]1([H])NC(=O)N2>>[H][C@]12CS[C@@H](CCCCC(=O)[O-])[C@@]1([H])NC(=O)N2
Status: approved, transport across a membrane, chemically balanced.

Enzymes curated in Swiss-Prot (5 proteins, 5 organisms):
- Escherichia coli (strain K12): bioP, Biotin transporter (P0ADP5; physiological direction right-to-left; curator inference)
- Escherichia coli O157:H7: bioP, Biotin transporter (P0ADP6; physiological direction right-to-left; by similarity)
- Pseudomonas aeruginosa (strain ATCC 15692 / DSM 22644 / CIP 104116 / JCM 14847 / LMG 12228 / 1C / PRS 101 / PAO1): PA3474, Probable biotin transporter (O68826; physiological direction right-to-left; by similarity)
- Salmonella typhi: bioP, Biotin transporter (P0A1U3; physiological direction right-to-left; by similarity)
- Salmonella typhimurium (strain LT2 / SGSC1412 / ATCC 700720): bioP, Biotin transporter (P0A1U2; physiological direction right-to-left; by similarity)

Literature: PMID:23836870, PMID:17301237

These participants make up RHEA:28458: biotin(in) = biotin(out)
Cross-references: EcoCyc TRANS-RXN0-240; MetaCyc TRANS-RXN0-240
